Text mining of the figure suggests these Homo sapiens genes: G6PD, HK3, PGLS, ALDOB, PTEN, PCK2, PKLR, TSC2, TSC1, DLD, RHEB, PDK4

Caption: A model illustrating the different metabolic pathways driving the ccA (orange) and ccB (blue) subtypes. ccAs generate NADH for the electron transport pathway mainly through glycolysis and Krebs Cycle, while fatty acid synthesis is enhanced to generate energy through the oxidative pentose phosphate pathway in ccBs. The mTOR pathway activity is also enhanced in ccBs driving the expression of HIF-1α and thus the target gene GLUT1, resulting in higher glucose uptake.
Paper: Alternate metabolic programs define regional variation of relevant biological features in renal cell carcinoma progression. Samira A. Brooks, et al. Clin Cancer Res. ;22(12):2950-2959. PMC4911278, F5
Pathway figure: Alternate metabolic programs define regional variation of relevant biological features in renal cell carcinoma progression
